# threonine deaminase (Threo-3-hydroxyaspartate ammonia-lyase, SRY1, UniProt P36007)

Organism: Saccharomyces cerevisiae S288C
EC: 4.3.1.16
Copies in the complex: 4

## Function
Exhibits dehydratase activity specific for L-threo-3-hydroxyaspartate.

## Reactions catalysed
L-Threonine => Hydrogen Ion + Water +  (2Z)-2-aminobut-2-enoate